Relations of Homo sapiens heparan sulfate in Recon X, through Pathway Commons
Pathway Commons derived these pairs by rule from the database's reactions. Any PMIDs belong to those reactions, and may not test the pair.

heparan sulfate is produced from heparan sulfate proteoglycan [PMID 8993162, 12782143]; sulfate [PMID 3196333, 3689314, 3689315].
heparan sulfate is used to produce sulfate [PMID 3196333, 3689314, 3689315].